Curated chemical-gene interactions, Comparative Toxicogenomics Database
Organism: Oryctolagus cuniculus

Effects on cell and tissue processes:
- the compound affects somatic cell DNA recombination, in Lymphocytes (PMID 23949582)

Compound: Ifosfamide (MeSH D007069)
